# hsa-miR-876-5p

Organism: Homo sapiens
Source: miRTarBase
Content: experimentally tested microRNA to target interactions; genes are those of the organism named

Repressed targets with strong evidence (3):
- CREB5 (cAMP responsive element binding protein 5): Luciferase reporter assay, qRT-PCR, Western blotting (site CGGCCUGCCUAUAACGUUGAAAAUCCAU); PMID 32024541
- GNG7 (G protein subunit gamma 7): Luciferase reporter assay, Western blotting, qRT-PCR; PMID 34221006
- TGFBR1 (transforming growth factor beta receptor 1): Luciferase reporter assay, Western blotting, qRT-PCR; PMID 32724369

Weak evidence from HITS-CLIP, PMID 19536157 (1):
PYGO1

Weak evidence from HITS-CLIP, PMID 23313552 (6):
ZNF707, RPP25, RFWD3, SSR2, FOLR1, PGPEP1

Weak evidence from HITS-CLIP, PMID 23824327 (9):
- EMP2 (epithelial membrane protein 2)
- HSPD1 (heat shock protein family D (Hsp60) member 1)
- IKZF2 (IKAROS family zinc finger 2)
- METTL16 (methyltransferase 16, RNA N6-adenosine)
- POFUT4 (protein O-fucosyltransferase 4)
- RBMXL1 (RBMX like 1)
- RGS5 (regulator of G protein signaling 5)
- S100A7A (S100 calcium binding protein A7A)
- WASF2 (WASP family member 2)

Weak evidence from HITS-CLIP, PMID 27418678 (7):
ATP5PB ANO8 PPM1K PTPN14 ARGFX ZNF277 ZNF502

Weak evidence from PAR-CLIP, HITS-CLIP, PMID 21572407 (1):
USP48

Weak evidence from PAR-CLIP, PMID 20371350 (6):
AKR7A2, IMPG1, MATCAP2, RPS16, TTLL12, ZNF256

Weak evidence from PAR-CLIP, PMID 21572407 (2):
- MESD (mesoderm development LRP chaperone)
- CBX1 (chromobox 1)

Weak evidence from PAR-CLIP, PMID 22012620 (9):
- HTR7 (5-hydroxytryptamine receptor 7)
- BRI3BP (BRI3 binding protein)
- RORA (RAR related orphan receptor A)
- VPS4A (vacuolar protein sorting 4 homolog A)
- P2RY1 (purinergic receptor P2Y1)
- PLEKHG2 (pleckstrin homology and RhoGEF domain containing G2)
- TXLNG (taxilin gamma)
- EPB41L1 (erythrocyte membrane protein band 4.1 like 1)
- P2RX7 (purinergic receptor P2X 7)

Weak evidence from PAR-CLIP, PMID 22100165 (3):
ABCG2, CLCN6, NDRG1

Weak evidence from PAR-CLIP, PMID 23446348 (8):
ALG1, ATXN1, H3C6, PER1, PRDX3, RBM4B, TIMELESS, TOR1B

Weak evidence from PAR-CLIP, PMID 23592263 (9):
C8orf58 CALM2 DNAJB9 TAOK1 TCIM TOMM20 TPM4 ZBTB35 ZNF507

Weak evidence from PAR-CLIP, PMID 24398324 (2):
CTC1, MAT2A

Weak evidence from PAR-CLIP, PMID 26701625 (5):
- AGAP1 (ArfGAP with GTPase domain, ankyrin repeat and PH domain 1)
- AURKA (aurora kinase A)
- TMX2 (thioredoxin related transmembrane protein 2)
- C1RL (complement C1r subcomponent like)
- MAOB (monoamine oxidase B)

Weak evidence from PAR-CLIP, PMID 27292025 (4):
CAPZA1, FOXA2, SLC10A3, TAPBP
